Ortholog: thioredoxin-dependent peroxiredoxin
KEGG ortholog K11065
Symbol: tpx
EC: 1.11.1.24

Functional classification
* KEGG Orthology (KO) > Not Included in Pathway or Brite > Unclassified: metabolism > Enzymes with EC numbers
* Enzymes > 1. Oxidoreductases > 1.11  Acting on a peroxide as acceptor > 1.11.1  Peroxidases > 1.11.1.24  thioredoxin-dependent peroxiredoxin

Genes in model organisms
* Escherichia coli K-12 MG1655: tpx
* Bacillus subtilis subsp. subtilis 168: tpx
* Mycobacterium tuberculosis H37Rv: tpx
* Pseudomonas aeruginosa PAO1: tpx

Cross-references
* COG: COG2077
* GO: 0008379

References
* Baker LM and Poole LB. Catalytic mechanism of thiol peroxidase from Escherichia coli. Sulfenic acid formation and overoxidation of essential CYS61. J Biol Chem 278:9203-11 (2003) doi:10.1074/jbc.M209888200
